Automatic matches of the figure's words to Mus musculus gene names (unchecked): Mtor, Myc, Ccnd1

Caption: SPS-7 inhibits the activation of PI3K/Akt, which in turn inhibits mTOR signaling pathway and activation of c-Myc-cyclin D1-Rb axis, leading to G1 arrest of the cell cycle and apoptosis. SPS-7 also induces the activation of cytoprotective autophagy that partly blunts the apoptosis. Therefore, combination of autophagy inhibitors has been suggested on developing anticancer agents targeting PI3K/Akt/mTOR pathways.
Paper: Non-immunosuppressive triazole-based small molecule induces anticancer activity against human hormone-refractory prostate cancers: the role in inhibition of PI3K/AKT/mTOR and c-Myc signaling pathways. Wohn-Jenn Leu, et al. Oncotarget. 2016 Nov 22;7(47):76995-77009. PMC5363565, F8
Pathway figure: Non-immunosuppressive triazole-based small molecule induces anticancer activity against human hormone-refractory prostate cancers: the role in inhibition of PI3K/AKT/mTOR and c-Myc signaling pathways
